Pathway: biotin biosynthesis
Organism: Acidiphilium cryptum (strain JF-5)

Class: Cofactor biosynthesis

Member: Putative 8-amino-7-oxononanoate synthase, gene bioF (Acry_1868), UniProt A5FZN8, EC 2.3.1.47
  6-carboxyhexanoyl-[ACP] + L-alanine + H(+) = (8S)-8-amino-7-oxononanoate + holo-[ACP] + CO2 [RHEA:42288]
  Cofactors: pyridoxal 5'-phosphate
  Function: Catalyzes the decarboxylative condensation of pimeloyl-[acyl-carrier protein] and L-alanine to produce 8-amino-7-oxononanoate (AON), [acyl-carrier protein], and carbon dioxide.

Sub-pathway: biotin from 7,8-diaminononanoate
Step 1 of 2: ATP-dependent dethiobiotin synthetase BioD, gene bioD (Acry_1867), UniProt A5FZN7, EC 6.3.3.3
  (7R,8S)-7,8-diammoniononanoate + CO2 + ATP = (4R,5S)-dethiobiotin + ADP + phosphate + 3 H(+) [RHEA:15805]
  Cofactors: Mg(2+)
  Location: Cytoplasm
  Function: Catalyzes a mechanistically unusual reaction, the ATP-dependent insertion of CO2 between the N7 and N8 nitrogen atoms of 7,8-diaminopelargonic acid (DAPA, also called 7,8-diammoniononanoate) to form a ureido ring.
  Evidence for the pathway: by sequence model
Step 2 of 2: Biotin synthase, gene bioB (Acry_1869), UniProt A5FZN9, EC 2.8.1.6
  (4R,5S)-dethiobiotin + (sulfur carrier)-SH + 2 reduced [2Fe-2S]-[ferredoxin] + 2 S-adenosyl-L-methionine = (sulfur carrier)-H + biotin + 2 5'-deoxyadenosine + 2 L-methionine + 2 oxidized [2Fe-2S]-[ferredoxin] [RHEA:22060]
  Cofactors: [4Fe-4S] cluster, [2Fe-2S] cluster
  Evidence for the pathway: by sequence model
